Pathway: peptidoglycan biosynthesis
Organism: Neisseria gonorrhoeae (strain NCCP11945)

Class: Cell wall biogenesis

Member: D-alanine--D-alanine ligase, gene ddl (NGK_1820), UniProt B4RQC3, EC 6.3.2.4
  2 D-alanine + ATP = D-alanyl-D-alanine + ADP + phosphate + H(+) [RHEA:11224]
  Cofactors: Mg(2+), Mn(2+)
  Location: Cytoplasm
  Function: Cell wall formation.
  Evidence for the pathway: by sequence model
Member: Probable peptidoglycan glycosyltransferase FtsW, gene ftsW (NGK_1823), UniProt B4RQC6, EC 2.4.99.28
  [GlcNAc-(1->4)-Mur2Ac(oyl-L-Ala-gamma-D-Glu-L-Lys-D-Ala-D-Ala)](n)-di-trans,octa-cis-undecaprenyl diphosphate + beta-D-GlcNAc-(1->4)-Mur2Ac(oyl-L-Ala-gamma-D-Glu-L-Lys-D-Ala-D-Ala)-di-trans,octa-cis-undecaprenyl diphosphate = [GlcNAc-(1->4)-Mur2Ac(oyl-L-Ala-gamma-D-Glu-L-Lys-D-Ala-D-Ala)](n+1)-di-trans,octa-cis-undecaprenyl diphosphate + di-trans,octa-cis-undecaprenyl diphosphate + H(+) [RHEA:23708]
  Location: Cell inner membrane; Multi-pass membrane protein
  Evidence for the pathway: by sequence model
Member: Phospho-N-acetylmuramoyl-pentapeptide-transferase, gene mraY (NGK_1826), UniProt B4RQC9, EC 2.7.8.13
  UDP-N-acetyl-alpha-D-muramoyl-L-alanyl-gamma-D-glutamyl-meso-2,6-diaminopimeloyl-D-alanyl-D-alanine + di-trans,octa-cis-undecaprenyl phosphate = di-trans,octa-cis-undecaprenyl diphospho-N-acetyl-alpha-D-muramoyl-L-alanyl-D-glutamyl-meso-2,6-diaminopimeloyl-D-alanyl-D-alanine + UMP [RHEA:28386]
  Cofactors: Mg(2+)
  Location: Cell inner membrane; Multi-pass membrane protein
  Evidence for the pathway: by sequence model
Member: Biosynthetic peptidoglycan transglycosylase, gene mtgA (NGK_1906), UniProt B4RJ59, EC 2.4.99.28
  [GlcNAc-(1->4)-Mur2Ac(oyl-L-Ala-gamma-D-Glu-L-Lys-D-Ala-D-Ala)](n)-di-trans,octa-cis-undecaprenyl diphosphate + beta-D-GlcNAc-(1->4)-Mur2Ac(oyl-L-Ala-gamma-D-Glu-L-Lys-D-Ala-D-Ala)-di-trans,octa-cis-undecaprenyl diphosphate = [GlcNAc-(1->4)-Mur2Ac(oyl-L-Ala-gamma-D-Glu-L-Lys-D-Ala-D-Ala)](n+1)-di-trans,octa-cis-undecaprenyl diphosphate + di-trans,octa-cis-undecaprenyl diphosphate + H(+) [RHEA:23708]
  Location: Cell inner membrane; Single-pass membrane protein
  Evidence for the pathway: by sequence model
Member: UDP-N-acetylglucosamine 1-carboxyvinyltransferase, gene murA (NGK_2335), UniProt B4RPR2, EC 2.5.1.7
  phosphoenolpyruvate + UDP-N-acetyl-alpha-D-glucosamine = UDP-N-acetyl-3-O-(1-carboxyvinyl)-alpha-D-glucosamine + phosphate [RHEA:18681]
  Location: Cytoplasm
  Evidence for the pathway: by sequence model
Member: UDP-N-acetylmuramoylalanine--D-glutamate ligase, gene murD (NGK_1824), UniProt B4RQC7, EC 6.3.2.9
  UDP-N-acetyl-alpha-D-muramoyl-L-alanine + D-glutamate + ATP = UDP-N-acetyl-alpha-D-muramoyl-L-alanyl-D-glutamate + ADP + phosphate + H(+) [RHEA:16429]
  Location: Cytoplasm
  Function: Cell wall formation. Catalyzes the addition of glutamate to the nucleotide precursor UDP-N-acetylmuramoyl-L-alanine (UMA).
  Evidence for the pathway: by sequence model
Member: UDP-N-acetylglucosamine--N-acetylmuramyl-(pentapeptide) pyrophosphoryl-undecaprenol N-acetylglucosamine transferase, gene murG (NGK_1822), UniProt B4RQC5, EC 2.4.1.227
  di-trans,octa-cis-undecaprenyl diphospho-N-acetyl-alpha-D-muramoyl-L-alanyl-D-glutamyl-meso-2,6-diaminopimeloyl-D-alanyl-D-alanine + UDP-N-acetyl-alpha-D-glucosamine = di-trans,octa-cis-undecaprenyl diphospho-[N-acetyl-alpha-D-glucosaminyl-(1->4)]-N-acetyl-alpha-D-muramoyl-L-alanyl-D-glutamyl-meso-2,6-diaminopimeloyl-D-alanyl-D-alanine + UDP + H(+) [RHEA:31227]
  Location: Cell inner membrane; Peripheral membrane protein; Cytoplasmic side
  Evidence for the pathway: by sequence model
